Members of one enzyme class:

- nitrogenase (flavodoxin). N2 + 4 reduced [flavodoxin] + 16 ATP + 16 H2O = 4 oxidized [flavodoxin] + H2 + 2 NH4(+) + 16 ADP + 16 phosphate + 18 H(+)

These make up enzyme class EC 1.19.6.-: Oxidoreductases > Acting on reduced flavodoxin as donor > With dinitrogen as acceptor.
